Relations of Homo sapiens SLC12A2 in PhosphoSitePlus, through Pathway Commons

SLC12A2 has its phosphorylation controlled by OXSR1 [PMID 12145304, 12145305, 16077079, 16669787, 20442269, 20686112 and 20 more]; PRKAA1 [PMID 18669648, 20442269, 20686112, 21406692, 21983960, 23186163 and 4 more]; STK39 [PMID 12145304, 12145305, 16077079, 16669787, 20442269, 21423148 and 13 more].